MNXR128884: aminoglycoside 2''-phosphotransferase

Reaction: GDP (MNXM1103285) + H(+) (MNXM1) + a gentamicin 2''-phosphate (MNXM729176) = GTP (MNXM1103553) + a gentamicin (MNXM730663)
Mass and charge balanced.
EC numbers: 2.7.1.190 (aminoglycoside 2''-phosphotransferase)

The same reaction in each source database:
- MetaCyc RXN-16729: GTP + a gentamicin => a gentamicin 2''-phosphate + GDP + H+
